# (3R)-3-hydroxypalmitoyl-[acyl-carrier-protein]:NADP+ oxidoreductase
KEGG reaction R04543

Equation:
(3R)-3-Hydroxypalmitoyl-[acyl-carrier protein] + NADP+ <=> 3-Oxohexadecanoyl-[acp] + NADPH + H+

Compounds:
  NADPH (C00005, C21H30N7O17P3)
  NADP+ (C00006, C21H29N7O17P3)
  H+ (C00080, H)
  (3R)-3-Hydroxypalmitoyl-[acyl-carrier protein] (C04633, C16H31O2SR)
  3-Oxohexadecanoyl-[acp] (C05762, C16H29O2SR)

Substrate-product pairs:
  NADPH / NADP+ (RC00001)
  (3R)-3-Hydroxypalmitoyl-[acyl-carrier protein] / 3-Oxohexadecanoyl-[acp] (RC00029)

Pathways:
  Fatty acid biosynthesis (map00061)
  Metabolic pathways (map01100)
  Fatty acid metabolism (map01212)

Modules:
  Fatty acid biosynthesis, elongation (M00083)

Enzymes:
  3-oxoacyl-[acyl-carrier-protein] reductase (EC 1.1.1.100)
  fatty-acid synthase system (EC 2.3.1.85)
  fatty-acyl-CoA synthase system (EC 2.3.1.86)
  (EC 1.1.1.-)
  (EC 2.3.1.-)

Orthologs:
  3-oxoacyl-[acyl-carrier protein] reductase (fabG, OAR1, K00059): budding yeast OAR1; Arabidopsis AT1G24360, AT3G03980, AT3G04000, AT4G13180, AT5G18210; E. coli fabG
  fatty acid synthase, animal type (FASN, K00665): human FASN
  fatty acid synthase subunit alpha, fungi type (FAS2, K00667): budding yeast FAS2
  fatty acid synthase, bacteria type (fas, K11533)
  carbonyl reductase 4 / 3-oxoacyl-[acyl-carrier protein] reductase beta subunit (CBR4, K11539): human CBR4

References:
  Venkatesan R et al. Insights into mitochondrial fatty acid synthesis from the structure of heterotetrameric 3-ketoacyl-ACP reductase/3R-hydroxyacyl-CoA dehydrogenase. Nat Commun 5:4805 (2014) PMID:25203508
  Hiltunen JK et al. 17B-hydroxysteroid dehydrogenases as acyl thioester metabolizing enzymes. Mol Cell Endocrinol 489:107-118 (2019) PMID:30508570
